Curated chemical-gene interactions, Comparative Toxicogenomics Database
Organism: organism not stated

Interactions in context:
- brucine inhibits the reaction [CYP3A4 protein results in increased hydroxylation of the compound] (PMID 23707193)
- CYP3A4 protein results in increased hydroxylation of the compound (PMID 23707193)
- CYP3A4 protein results in increased metabolism of the compound (PMID 11231118, 22178124)

Compound: Midazolam (MeSH D008874)
